Puf6p primes 60S pre-ribosome nuclear export
Organism: Saccharomyces cerevisiae S288C
Type: Gene Ontology causal activity model
Gene products: PUF6

Activities:
1. large ribosomal subunit rRNA binding, enabled by PUF6 [direct assay: PMID 34349113]
   occurs in: preribosome, large subunit precursor [PMID 27458021]
   part of: ribosomal large subunit biogenesis [PMID 19806183, PMID 27458021, PMID 31779129]